A KEGG ortholog group

The ortholog described above: CDK2-associated and cullin domain-containing protein 1
KEGG ortholog K28075
Symbol: CACUL1

## Genes in model organisms
Homo sapiens (human): CACUL1
